Pathway figure: Downstream products of ROS promote endothelial cells (ECs) dysfunction in atherosclerosis
Paper: New insights into oxidative stress and inflammation during diabetes mellitus-accelerated atherosclerosis. Ting Yuan, et al. Redox Biol. 2019 Jan;20:247-260. PMC6205410, F2
Automatic matches of the figure's words to Homo sapiens gene names (unchecked): RHEB, MTOR, KLF2

Caption: Downstream products of ROS promote endothelial cells (ECs) dysfunction in atherosclerosis. Ox-LDL induces ECs apoptosis via caspase dependent or independent pathway, and induces ECs autophage by repressing the Rheb-mediated mTOR/P70S6kinase/4EBP signaling pathway through increased miR-155 expression. Furthermore, ox-LDL induces oxidative stress in ECs through agumented NADPH oxidase and uncoupled eNOS. ERK5 SUMOylation induced by ROS leads to transrepression of atheroprotective genes PPARγ and KLF2/4-mediated eNOS expression, both of which increase NF-κB activation. Decreased adiponectin increase NF-κB activation, and decreased AMPK increase ER stress induced by ox-LDL via enhanced SERCA oxidation.
